Szappanos2011_GeneticInteractionNetwork_YeastMetabolism (BioModels MODEL1107190000): Nitrogen Metabolism
Organism: Saccharomyces cerevisiae
3 reactions and 4 genes.

reaction | equation | compartment | EC | gene rule | PMID
nitrilase | 2 H2O + Indole 3 acetonitrile => Indole 3 acetate + Ammonium | cytosol | 3.5.5.1 | NIT1 or NIT3 or NIT2 | -
urea carboxylase | ATP + Bicarbonate + Urea <=> ADP + Allophanate + H + Phosphate | cytosol | 6.3.4.6 | DUR12 | -
allophanate hydrolase | Allophanate + 3 H + H2O => 2 CO2 + 2 Ammonium | cytosol | 3.5.1.54 | DUR12 | -